Organism: Homo sapiens

Ligands in cell-cell communication lists:
L1CAM (Neural cell adhesion molecule L1): listed by Baccin 2019 (via LIANA), CellTalkDB, Cellinker (via LIANA), ConnectomeDB2025, EMBRACE (via LIANA), LIANA consensus, LRdb, NicheNet v1, NicheNet v2, OmniPath ligrecextra, Ramilowski 2015, connectomeDB2020, iTALK; plasma membrane; secreted ligand; inferred from the human pair; literature supported; predicted; PMID 7595520
TNC (Tenascin): listed by Baccin 2019 (via LIANA), CellTalkDB, Cellinker (via LIANA), ConnectomeDB2025, EMBRACE (via LIANA), LIANA consensus, LRdb, NicheNet v1, NicheNet v2, OmniPath ligrecextra, Ramilowski 2015, connectomeDB2020, iTALK; secreted ligand; inferred from the human pair; literature supported; predicted; PMID 30629639, 10103110
CNTN2 (Contactin-2): listed by Baccin 2019 (via LIANA), CellTalkDB, ConnectomeDB2025, EMBRACE (via LIANA), LIANA consensus, LRdb, NicheNet v1, NicheNet v2, OmniPath ligrecextra, Ramilowski 2015, connectomeDB2020, iTALK; secreted ligand; inferred from the human pair; literature supported; predicted; PMID 12139915
PTPRZ1 (Receptor-type tyrosine-protein phosphatase zeta): listed by Cellinker (via LIANA), ConnectomeDB2025, HPMR (via LIANA), NicheNet v2; most lists have ligand and receptor the other way round; PMID 10103110, 20133774, 21969550, 7628014
NCAM1 (Neural cell adhesion molecule 1): listed by Cellinker (via LIANA), ConnectomeDB2025, NicheNet v2; inferred from the human pair; PMID 12139915
NFASC (Neurofascin): listed by Baccin 2019 (via LIANA), NicheNet v1, NicheNet v2
CDH6 (Cadherin-6): listed by Cellinker (via LIANA), NicheNet v2
MCAM (Cell surface glycoprotein MUC18): listed by Cellinker (via LIANA), NicheNet v2
RTN4 (Reticulon-4): listed by NicheNet v1, NicheNet v2; predicted
THY1 (Thy-1 membrane glycoprotein): listed by Cellinker (via LIANA), NicheNet v2
APP (Amyloid-beta precursor protein): listed by NicheNet v1; predicted
CHL1 (Neural cell adhesion molecule L1-like protein): listed by NicheNet v2
CNTNAP1 (Contactin-associated protein 1): listed by NicheNet v1; predicted
KCNA1 (Potassium voltage-gated channel subfamily A member 1): listed by NicheNet v2
NEGR1 (Neuronal growth regulator 1): listed by NicheNet v1; predicted
TNR (Tenascin-R): listed by ConnectomeDB2025; inferred from the human pair; PMID 16899820

Receptor: CNTN1
Protein name: Contactin-1